Organism: Desulfotalea psychrophila (strain LSv54 / DSM 12343)

Member: Phosphomethylpyrimidine synthase, gene thiC (DP2498), UniProt Q6AK99, EC 4.1.99.17
  5-amino-1-(5-phospho-beta-D-ribosyl)imidazole + S-adenosyl-L-methionine = 4-amino-2-methyl-5-(phosphooxymethyl)pyrimidine + CO + 5'-deoxyadenosine + formate + L-methionine + 3 H(+) [RHEA:24840]
  Cofactors: [4Fe-4S] cluster
  Evidence for the pathway: by sequence model
Member: Thiazole synthase, gene thiG (DP1739), UniProt Q6AMF7, EC 2.8.1.10
  [ThiS sulfur-carrier protein]-C-terminal-Gly-aminoethanethioate + 2-iminoacetate + 1-deoxy-D-xylulose 5-phosphate = [ThiS sulfur-carrier protein]-C-terminal Gly-Gly + 2-[(2R,5Z)-2-carboxy-4-methylthiazol-5(2H)-ylidene]ethyl phosphate + 2 H2O + H(+) [RHEA:26297]
  Location: Cytoplasm
  Function: Catalyzes the rearrangement of 1-deoxy-D-xylulose 5-phosphate (DXP) to produce the thiazole phosphate moiety of thiamine. Sulfur is provided by the thiocarboxylate moiety of the carrier protein ThiS. In vitro, sulfur can be provided by H(2)S.
  Evidence for the pathway: by sequence model

Sub-pathway: 4-methyl-5-(2-phosphoethyl)-thiazole from 5-(2-hydroxyethyl)-4-methylthiazole
Step 1 of 1: Hydroxyethylthiazole kinase, gene thiM (DP0499), UniProt Q6AQZ6, EC 2.7.1.50
  5-(2-hydroxyethyl)-4-methylthiazole + ATP = 4-methyl-5-(2-phosphooxyethyl)-thiazole + ADP + H(+) [RHEA:24212]
  Cofactors: Mg(2+)
  Evidence for the pathway: by sequence model

Pathway: thiamine diphosphate biosynthesis (cofactor biosynthesis) in Desulfotalea psychrophila (strain LSv54 / DSM 12343).
